EC 4.1.1.B12: lysine/ornithine carboxy-lyase (BRENDA)
Reaction: L-lysine = cadaverine + CO2
Class: Lyases > Carbon-carbon lyases > Carboxy-lyases
Synonyms: L/ODC, LDC, Lys/Orn decarboxylase
BRENDA pathways: lysine metabolism; polyamine pathway
KEGG pathways: Arginine and proline metabolism; Biosynthesis of secondary metabolites; Glutathione metabolism; Lysine degradation; Microbial metabolism in diverse environments; Tropane, piperidine and pyridine alkaloid biosynthesis
MetaCyc pathways: L-lysine degradation I; L-lysine degradation X; aminopropylcadaverine biosynthesis; bisucaberin biosynthesis; cadaverine biosynthesis; desferrioxamine B biosynthesis; desferrioxamine E biosynthesis; lupanine biosynthesis; putrescine biosynthesis III; superpathway of ornithine degradation

Protein:
- Vibrio vulnificus, Huperzia serrata [Jeong 2016, Xu 2017]
- A8J3M4 (and CC-406 cell-wall mutant); Chlamydomonas reinhardtii, Chlamydomonas reinhardtii CC-125 [Tassoni 2018]
- EkDC (F5HPS1); Echinosophora koreensis [Bunsupa 2012]
- LDC (F5HPR7); Lupinus angustifolius [Bunsupa 2012]
- ldc (O50657); Selenomonas ruminantium [Yamaguchi 2008, Jeong 2016]
- SfDC (F5HPS0); Sophora flavescens [Bunsupa 2012]

Reaction and mechanism:
- L-ornithine = putrescine + CO2 (decarboxylation of L-ornithine and L-lysine is catalyzed with similar efficiency); Lupinus angustifolius [Bunsupa 2012]

Natural substrates and products:
- L-lysine -> cadaverine + CO2; Selenomonas ruminantium, Vibrio vulnificus, Huperzia serrata [Yamaguchi 2008, Jeong 2016, Xu 2017]
- L-ornithine -> putrescine + CO2; Selenomonas ruminantium, Vibrio vulnificus, Huperzia serrata, Chlamydomonas reinhardtii, Chlamydomonas reinhardtii CC-125 [Yamaguchi 2008, Jeong 2016, Xu 2017, Tassoni 2018]

Substrates and products:
- substrate specificity, overview. No activity with 2,3-diaminopropionic acid, 2,4-diaminobutric acid, and 2,7-diaminoheptanoic acid; Vibrio vulnificus [Jeong 2016]
- D-lysine -> cadaverine + CO2 (3.0% cataytic efficiency compared to L-lysine); Huperzia serrata [Xu 2017]
- L-arginine -> agmatine + CO2 (19.5% cataytic efficiency compared to L-lysine); Huperzia serrata [Xu 2017]
- L-cysteine -> ? (5.5% cataytic efficiency compared to L-lysine); Huperzia serrata [Xu 2017]
- L-lysine -> cadaverine + CO2 (58% activity compared to L-ornithine); Vibrio vulnificus [Jeong 2016]
- L-lysine -> cadaverine + CO2 (best substrate); Huperzia serrata [Xu 2017]
- L-lysine -> cadaverine + CO2 (the ratio of catalytic efficiency with L-Lys to efficiency with L-Orn is 0.5 in wild type); Lupinus angustifolius [Bunsupa 2012]
- L-lysine -> cadaverine + CO2 (the ratio of catalytic efficiency with L-Lys to efficiency with L-Orn is 1.03); Echinosophora koreensis [Bunsupa 2012]
- L-lysine -> cadaverine + CO2 (the ratio of catalytic efficiency with L-Lys to efficiency with L-Orn is 1.47); Sophora flavescens [Bunsupa 2012]
- L-methionine -> 3-(methylsulfanyl)propanamine + CO2 (21.0% cataytic efficiency compared to L-lysine); Huperzia serrata [Xu 2017]
- L-norleucine -> ? (4.5% cataytic efficiency compared to L-lysine); Huperzia serrata [Xu 2017]
- L-ornithine -> putrescine + CO2 (92% cataytic efficiency compared to L-lysine); Huperzia serrata [Xu 2017]
- L-ornithine -> putrescine + CO2 (best substrate); Vibrio vulnificus [Jeong 2016]
- L-ornithine -> putrescine + CO2 (the ratio of catalytic efficiency with L-Lys to efficiency with L-Orn is 0.5 in wild type); Lupinus angustifolius [Bunsupa 2012]
- L-ornithine -> putrescine + CO2 (the ratio of catalytic efficiency with L-Lys to efficiency with L-Orn is 1.03); Echinosophora koreensis [Bunsupa 2012]
- L-ornithine -> putrescine + CO2 (the ratio of catalytic efficiency with L-Lys to efficiency with L-Orn is 1.47); Sophora flavescens [Bunsupa 2012]
- L-phenylalanine -> phenylethylamine + CO2 (1.2% cataytic efficiency compared to L-lysine); Huperzia serrata [Xu 2017]
- L-valine -> 2-methylpropanamine + CO2 (1.8% cataytic efficiency compared to L-lysine); Huperzia serrata [Xu 2017]

Cofactors:
- pyridoxal 5'-phosphate; Selenomonas ruminantium, Vibrio vulnificus, Huperzia serrata, Chlamydomonas reinhardtii [Yamaguchi 2008, Jeong 2016, Xu 2017, Tassoni 2018]

Inhibitors (-):
- alpha-difluoromethylarginine (alpha-difluoromethylarginine also inhibits the enzyme and enhances the inhibitory effect of alpha-difluoromethylornithine from 14% to 20% inhibition at 5 mM); Chlamydomonas reinhardtii [Tassoni 2018]
- alpha-difluoromethylornithine (alpha-DFMO, a suicide inhibitor, at 5 mM for 72 h, it inhibits membrane-associated ODC activity. Following exposure to alpha-DFMO, the putrescine content in the cells declineds, while the norspermidine content increases over 2fold. Partial inhibition of putrescine synthesis by alpha-DFMO results in increased norspermidine production in the cells suggesting that the suicide inhibitor may also act as an abiotic stress agent); Chlamydomonas reinhardtii [Tassoni 2018]
- alpha-difluoromethylornithine (inhibitor of ornithine decarboxylase, inhibitory); Lupinus angustifolius [Bunsupa 2012]
- L-ornithine (competitive); Echinosophora koreensis, Lupinus angustifolius, Sophora flavescens [Bunsupa 2012]

KM:
- 0.194 mM for L-methionine (pH 7.5, 37°C, recombinant enzyme); Huperzia serrata [Xu 2017]
- 0.209 mM for L-arginine (pH 7.5, 37°C, recombinant enzyme); Huperzia serrata [Xu 2017]
- 0.878 mM for L-lysine (pH 7.5, 37°C, recombinant enzyme); Huperzia serrata [Xu 2017]
- 1.04 mM for L-ornithine (mutant M341L, pH 7.5, 37°C); Lupinus angustifolius [Bunsupa 2012]
- 1.05 mM for L-ornithine (wild-type, pH 7.5, 37°C); Lupinus angustifolius [Bunsupa 2012]
- 1.07 mM for L-norleucine (pH 7.5, 37°C, recombinant enzyme); Huperzia serrata [Xu 2017]
- 1.32 mM for L-cysteine (pH 7.5, 37°C, recombinant enzyme); Huperzia serrata [Xu 2017]
- 1.32 mM for L-ornithine (pH 7.5, 37°C); Echinosophora koreensis [Bunsupa 2012]
- 1.43 mM for L-ornithine (pH 7.5, 37°C, recombinant enzyme); Huperzia serrata [Xu 2017]
- 1.53 mM for L-ornithine (mutant F344H, pH 7.5, 37°C); Lupinus angustifolius [Bunsupa 2012]
- 1.53 mM for L-ornithine (pH 7.5, 37°C); Sophora flavescens [Bunsupa 2012]
- 1.59 mM for L-ornithine (mutant F344Y, pH 7.5, 37°C); Lupinus angustifolius [Bunsupa 2012]
- 1.64 mM for D-Lysine (pH 7.5, 37°C, recombinant enzyme); Huperzia serrata [Xu 2017]
- 15.7 mM for L-phenylalanine (pH 7.5, 37°C, recombinant enzyme); Huperzia serrata [Xu 2017]
- 2.1 mM for L-lysine (pH 7.5, 37°C); Sophora flavescens [Bunsupa 2012]
- 2.37 mM for L-lysine (wild-type, pH 7.5, 37°C); Lupinus angustifolius [Bunsupa 2012]
- 2.49 mM for L-lysine (mutant M341L, pH 7.5, 37°C); Lupinus angustifolius [Bunsupa 2012]
- 3.85 mM for L-lysine (pH 7.5, 37°C); Echinosophora koreensis [Bunsupa 2012]
- 5.26 mM for L-lysine (mutant F344Y, pH 7.5, 37°C); Lupinus angustifolius [Bunsupa 2012]
- 5.77 mM for L-valine (pH 7.5, 37°C, recombinant enzyme); Huperzia serrata [Xu 2017]
- 97.8 mM for L-lysine (mutant F344H, pH 7.5, 37°C); Lupinus angustifolius [Bunsupa 2012]

kcat:
- 0.0859 s-1 for L-arginine (pH 7.5, 37°C, recombinant enzyme); Huperzia serrata [Xu 2017]
- 0.0859 s-1 for L-methionine (pH 7.5, 37°C, recombinant enzyme); Huperzia serrata [Xu 2017]
- 0.102 s-1 for D-Lysine (pH 7.5, 37°C, recombinant enzyme); Huperzia serrata [Xu 2017]
- 0.102 s-1 for L-norleucine (pH 7.5, 37°C, recombinant enzyme); Huperzia serrata [Xu 2017]
- 0.155 s-1 for L-cysteine (pH 7.5, 37°C, recombinant enzyme); Huperzia serrata [Xu 2017]
- 0.214 s-1 for L-valine (pH 7.5, 37°C, recombinant enzyme); Huperzia serrata [Xu 2017]
- 0.29 s-1 for L-ornithine (mutant M341L, pH 7.5, 37°C); Lupinus angustifolius [Bunsupa 2012]
- 0.4 s-1 for L-ornithine (mutant F344Y, pH 7.5, 37°C); Lupinus angustifolius [Bunsupa 2012]
- 0.404 s-1 for L-phenylalanine (pH 7.5, 37°C, recombinant enzyme); Huperzia serrata [Xu 2017]
- 0.73 s-1 for L-ornithine (pH 7.5, 37°C); Echinosophora koreensis [Bunsupa 2012]
- 0.91 s-1 for L-ornithine (wild-type, pH 7.5, 37°C); Lupinus angustifolius [Bunsupa 2012]
- 1.16 s-1 for L-ornithine (pH 7.5, 37°C); Sophora flavescens [Bunsupa 2012]
- 1.18 s-1 for L-lysine (wild-type, pH 7.5, 37°C); Lupinus angustifolius [Bunsupa 2012]
- 1.85 s-1 for L-lysine (pH 7.5, 37°C, recombinant enzyme); Huperzia serrata [Xu 2017]
- 1.91 s-1 for L-lysine (pH 7.5, 37°C); Echinosophora koreensis [Bunsupa 2012]
- 143 s-1 for L-lysine (mutant F344H, pH 7.5, 37°C); Lupinus angustifolius [Bunsupa 2012]
- 2.3 s-1 for L-ornithine (mutant F344H, pH 7.5, 37°C); Lupinus angustifolius [Bunsupa 2012]
- 2.32 s-1 for L-lysine (pH 7.5, 37°C); Sophora flavescens [Bunsupa 2012]
- 2.78 s-1 for L-ornithine (pH 7.5, 37°C, recombinant enzyme); Huperzia serrata [Xu 2017]
- 3.88 s-1 for L-lysine (mutant M341L, pH 7.5, 37°C); Lupinus angustifolius [Bunsupa 2012]
- 6.33 s-1 for L-lysine (mutant F344Y, pH 7.5, 37°C); Lupinus angustifolius [Bunsupa 2012]

kcat/KM:
- 0.0257 mM-1 s-1 for L-phenylalanine (pH 7.5, 37°C, recombinant enzyme); Huperzia serrata [Xu 2017]
- 0.0371 mM-1 s-1 for L-valine (pH 7.5, 37°C, recombinant enzyme); Huperzia serrata [Xu 2017]
- 0.0625 mM-1 s-1 for D-Lysine (pH 7.5, 37°C, recombinant enzyme); Huperzia serrata [Xu 2017]
- 0.0957 mM-1 s-1 for L-norleucine (pH 7.5, 37°C, recombinant enzyme); Huperzia serrata [Xu 2017]
- 0.117 mM-1 s-1 for L-cysteine (pH 7.5, 37°C, recombinant enzyme); Huperzia serrata [Xu 2017]
- 0.412 mM-1 s-1 for L-arginine (pH 7.5, 37°C, recombinant enzyme); Huperzia serrata [Xu 2017]
- 0.442 mM-1 s-1 for L-methionine (pH 7.5, 37°C, recombinant enzyme); Huperzia serrata [Xu 2017]
- 0.454 mM-1 s-1 for L-ornithine (pH 7.5, 37°C); Echinosophora koreensis [Bunsupa 2012]
- 0.469 mM-1 s-1 for L-lysine (pH 7.5, 37°C); Echinosophora koreensis [Bunsupa 2012]
- 0.755 mM-1 s-1 for L-ornithine (pH 7.5, 37°C); Sophora flavescens [Bunsupa 2012]
- 1.108 mM-1 s-1 for L-lysine (pH 7.5, 37°C); Sophora flavescens [Bunsupa 2012]
- 1.94 mM-1 s-1 for L-ornithine (pH 7.5, 37°C, recombinant enzyme); Huperzia serrata [Xu 2017]
- 1203 mM-1 s-1 for L-lysine (mutant F344Y, pH 7.5, 37°C); Lupinus angustifolius [Bunsupa 2012]
- 1471 mM-1 s-1 for L-lysine (mutant F344H, pH 7.5, 37°C); Lupinus angustifolius [Bunsupa 2012]
- 1496 mM-1 s-1 for L-ornithine (mutant F344H, pH 7.5, 37°C); Lupinus angustifolius [Bunsupa 2012]
- 1558 mM-1 s-1 for L-lysine (mutant M341L, pH 7.5, 37°C); Lupinus angustifolius [Bunsupa 2012]
- 2.11 mM-1 s-1 for L-lysine (pH 7.5, 37°C, recombinant enzyme); Huperzia serrata [Xu 2017]
- 253 mM-1 s-1 for L-ornithine (mutant F344Y, pH 7.5, 37°C); Lupinus angustifolius [Bunsupa 2012]
- 279 mM-1 s-1 for L-ornithine (mutant M341L, pH 7.5, 37°C); Lupinus angustifolius [Bunsupa 2012]
- 433 mM-1 s-1 for L-lysine (wild-type, pH 7.5, 37°C); Lupinus angustifolius [Bunsupa 2012]
- 859 mM-1 s-1 for L-ornithine (wild-type, pH 7.5, 37°C); Lupinus angustifolius [Bunsupa 2012]

Function:
- compared to the activity of lysine/ornithine decarboxylase from Selenomonas ruminantium and lysine decarboxylase from Geobacillus thermodenitrificans, the cadaverine producing activity of enzyme vvLDC is 1.5fold and 5.3fold increased, respectively; Vibrio vulnificus [Jeong 2016]
- compared to the lysine decarboxylase from Geobacillus thermodenitrificans, the cadaverine producing activity of enzyme srLDC is increased, but compared to the lysine/ornithine decarboxylase from Vibrio vulnificus, it is 1.5fold reduced; Selenomonas ruminantium [Jeong 2016]
- evolution (ODC is the major route to polyamine formation in the Chlamydomonas CC-406 cell-wall mutant, in contrast to the preferential ADC route reported for Chlorella vulgaris, suggesting that significant species differences exist in biosynthetic pathways which modulate endogenous polyamine levels in green algae); Chlamydomonas reinhardtii [Tassoni 2018]
- metabolism (putrescine is the major polyamine in both free (88%) and membrane-bound fractions (93%) in Chlamydomonas reinhardtii, while norspermidine is the next most abundant in these fractions accounting for 11% and 6%, respectively. Low levels of diaminopropane, spermidine and spermine are also observed although no cadaverine or norspermine are detected. Ornithine decarboxylase (ODC) activity is almost five times higher than arginine decarboxylase (ADC, EC 4.1.1.19) and is the major route of putrescine synthesis. Following exposure to ODC inhibitor alpha-DFMO, the putrescine content in the cells declines, while the norspermidine content increases over 2fold. Addition of norspermidine to cultures stimulates cell division mimicking the effects observed using alpha-DFMO and also reverses the inhibitory effects of cyclohexylamine on growth); Chlamydomonas reinhardtii [Tassoni 2018]
- metabolism (the degradation of lysine/ornithine decarboxylase (LDC/ODC) by ATP-requiring protease(s) is accelerated by the binding of Antizyme P22, which is a ribosomal protein of the strain); Selenomonas ruminantium [Yamaguchi 2008]
- metabolism (the enzyme plays a role in the metabolic pathway of lycopodium alkaloid. Lysine decarboxylation is the first biosynthetic step of Huperzine A (HupA)); Huperzia serrata [Xu 2017]
- physiological function (transgenic tobacco suspension cells and hairy roots expressing lysine decarboxylase produce enhanced levels of cadaverine-derived alkaloids, and transgenic Arabidopsis plants produce enhanced levels of cadaverine, indicating the involvement of this enzyme in lysine decarboxylation to form cadaverine. Enzyme is involved in the decarboxylation of L-Lys, which is the first step of quinolizidine alkaloid biosynthesis in quinolizidine alkaloid-producing plants); Lupinus angustifolius [Bunsupa 2012]

Localisation:
- plastid; Lupinus angustifolius, Sophora flavescens, Echinosophora koreensis [Bunsupa 2012]

Source tissue:
- no detectable expression in sweet cultivar; Lupinus angustifolius [Bunsupa 2012]
- leaf (in bitter cultivar, highest expression in young leaf); Lupinus angustifolius [Bunsupa 2012]

Post-translational modification:
- the degradation of lysine/ornithine decarboxylase (LDC/ODC) by ATP-requiring protease(s) is accelerated by the binding of Antizyme P22, which is a ribosomal protein of this strain. Antizyme P22 has a unique 5-residue K101NKLD105 segment and an 11-residue G160VIRNAVYVLD170 segment. The two segments of P22 are crucial for P22 binding to the enzyme and also accelerate degradation of the decarboxylase, mutational analysis, overview; Selenomonas ruminantium [Yamaguchi 2008]

Variants:
- F344H (mutation in conserved amino acid, 41fold increase in Km value for L-lysine, 1.5fold for L-ornithine); Lupinus angustifolius [Bunsupa 2012]
- F344Y (mutation in conserved amino acid, 2.2fold increase in Km value for L-lysine, 1.5fold for L-ornithine); Lupinus angustifolius [Bunsupa 2012]
- K118A (site-directed mutagenesis, the mutant shows about 90% reduced activity compared to the wild-type enzyme); Huperzia serrata [Xu 2017]
- M341L (mutation in conserved amino acid, minor changes in Km values); Lupinus angustifolius [Bunsupa 2012]

Subunits:
- x * 44200, recombinant His6-tagged enzyme, SDS-PAGE; Selenomonas ruminantium [Jeong 2016]
- x * 44700, recombinant His6-tagged enzyme, SDS-PAGE; Vibrio vulnificus [Jeong 2016]
- x * 47000, SDS-PAGE; Lupinus angustifolius [Bunsupa 2012]
- x * 49000, SDS-PAGE; Sophora flavescens, Echinosophora koreensis [Bunsupa 2012]

Molecular weight:
- 47000 Da (x * 47000, SDS-PAGE); Lupinus angustifolius [Bunsupa 2012]
- 49000 Da (x * 49000, SDS-PAGE); Sophora flavescens, Echinosophora koreensis [Bunsupa 2012]

pH optimum:
- 6 (recombinant enzyme); Selenomonas ruminantium [Jeong 2016]
- 7.5; Lupinus angustifolius, Sophora flavescens, Echinosophora koreensis [Bunsupa 2012]
- 7.5 (assay at); Selenomonas ruminantium, Huperzia serrata [Yamaguchi 2008, Xu 2017]
- 8.5 (assay at); Chlamydomonas reinhardtii [Tassoni 2018]
- 9 (recombinant enzyme); Vibrio vulnificus [Jeong 2016]

pH range:
- enzyme vvLDC exhibits effective activity in alkaline pH conditions; Vibrio vulnificus [Jeong 2016]
- 8-10 (50% of maximal activity at pH 8.0 and pH 10.0, maximal activity at pH 9.0, conversion rate at pH 9.0 is 40%); Vibrio vulnificus [Jeong 2016]
- 8-9 (enzyme srLDC does not exhibit effective activity in alkaline pH conditions, the conversion rate of about 25% is similar at pH 8.0 and pH 9.0, no activity at pH 10.0); Selenomonas ruminantium [Jeong 2016]

Temperature optimum:
- 37 °C (assay at); Selenomonas ruminantium, Vibrio vulnificus, Huperzia serrata [Jeong 2016, Xu 2017]

Cloning:
- expression in Escherichia coli; Lupinus angustifolius, Sophora flavescens, Echinosophora koreensis [Bunsupa 2012]
- gene ldc, DNA and amino acid sequence determination and analysis, recombinant expression of His-tagged LDC/ODC in Escherichia coli; Selenomonas ruminantium [Yamaguchi 2008]
- gene ODC1; Chlamydomonas reinhardtii [Tassoni 2018]
- gene srLDC, recombinant expression of C-terminally His6-tagged enzyme in Escherichia coli strain BL21(DE3), subcloning in Escherichia coli strain DH5alpha; Selenomonas ruminantium [Jeong 2016]
- gene vvLDC, recombinant expression of C-terminally His6-tagged enzyme in Escherichia coli strain BL21(DE3), subcloning in Escherichia coli strain DH5alpha; Vibrio vulnificus [Jeong 2016]
- six cDNAs encoding lysine decarboxylases (LDCs) are cloned from Huperzia serrata by degenerate PCR and rapid amplification of cDNA ends (RACE), phylogenetic analysis, one HsLDC isoform is functionally characterized as lysine decarboxylase. Recombinant transient expression of HsLDC in Nicotiana tabacum leaves specifically increase cadaverine content from zero to 0.75 mg per gram of dry mass. Recombinant expression of wild-type and mutant enzymes in Escherichia coli strain BL21(DE3); Huperzia serrata [Xu 2017]

Purification:
- recombinant C-terminally His6-tagged enzyme from Escherichia coli strain BL21(DE3) by nickel affinity chromatography; Selenomonas ruminantium, Vibrio vulnificus [Jeong 2016]

Application:
- synthesis (the enzyme can potentially be used for synthesis and production of cadaverine. Cadaverine is a promising chemical platform that has a variety of applications, including the production of polyamides, polyurethanes, chelating agents, and additives. In particular, it is relevant for the production of bio-based nylon, which can be used to replace conventional polyamides from petrochemical routes. Whereas Nylon 66 is a polymer composed of hexamethylenediamine and adipic acid, Nylon 56 is a polymer that is produced by the co-polymerization of cadaverine and adipic acid); Selenomonas ruminantium, Vibrio vulnificus [Jeong 2016]

Names used:
- cf. EC 4.1.1.17; Selenomonas ruminantium, Vibrio vulnificus, Chlamydomonas reinhardtii [Yamaguchi 2008, Jeong 2016, Tassoni 2018]
- arginine/ornithine decarboxylase; Chlamydomonas reinhardtii [Tassoni 2018]
- HsLDC; Huperzia serrata [Xu 2017]
- L-lysine decarboxylase; Huperzia serrata [Xu 2017]
- L/ODC; Lupinus angustifolius, Sophora flavescens, Echinosophora koreensis [Bunsupa 2012]
- LDC; Lupinus angustifolius, Sophora flavescens, Echinosophora koreensis, Selenomonas ruminantium, Huperzia serrata [Bunsupa 2012, Yamaguchi 2008, Xu 2017]
- LDC/ODC; Selenomonas ruminantium [Yamaguchi 2008]
- Lys/Orn decarboxylase; Lupinus angustifolius, Sophora flavescens, Echinosophora koreensis [Bunsupa 2012]
- lysine/ornithine decarboxylase; Selenomonas ruminantium, Vibrio vulnificus [Yamaguchi 2008, Jeong 2016]
- OAD; Chlamydomonas reinhardtii [Tassoni 2018]
- OAD1; Chlamydomonas reinhardtii [Tassoni 2018]
- SrLDC; Selenomonas ruminantium [Jeong 2016]
- vvLDC; Vibrio vulnificus [Jeong 2016]

References:
[Bunsupa 2012] Bunsupa, S.; Katayama, K.; Ikeura, E.; Oikawa, A.; Toyooka, K.; Saito, K.; Yamazaki, M. Lysine decarboxylase catalyzes the first step of quinolizidine alkaloid biosynthesis and coevolved with alkaloid production in leguminosae (2012), Plant Cell, 24, 1202-1216.
[Yamaguchi 2008] Yamaguchi, Y.; Takatsuka, Y.; Kamio, Y. Two segments in bacterial Antizyme P22 are essential for binding and enhance degradation of lysine/pornithine decarboxylase in Selenomonas ruminantium (2008), J. Bacteriol., 190, 442-446 .
[Jeong 2016] Jeong, S.; Yeon, Y.; Choi, E.; Byun, S.; Cho, D.; Kim, I.; Kim, Y. Alkaliphilic lysine decarboxylases for effective synthesis of cadaverine from L-lysine (2016), Korean J. Chem. Engin., 33, 1530-1533 .
[Xu 2017] Xu, B.; Lei, L.; Zhu, X.; Zhou, Y.; Xiao, Y. Identification and characterization of L-lysine decarboxylase from Huperzia serrata and its role in the metabolic pathway of lycopodium alkaloid (2017), Phytochemistry, 136, 23-30 .
[Tassoni 2018] Tassoni, A.; Awad, N.; Griffiths, G. Effect of ornithine decarboxylase and norspermidine in modulating cell division in the green alga Chlamydomonas reinhardtii (2018), Plant Physiol. Biochem., 123, 125-131 .